Regulon: Glycine regulon
Organism: Streptococcus pneumoniae TIGR4
Source: RegPrecise 3
Regulator type: RNA regulatory element
Size: 1 genes in 1 operons
Method: comparative genomics reconstruction; positions are relative to the first gene's start codon
Biological process: Glycine metabolism
Effector: Glycine
Regulator family: RF00504
Regulog: Glycine - Streptococcaceae

Regulated operons:
- glyP. Element: GACGGAACTCTGGAG... at -178 (score 58.7). Genes: glyP (SP_0408): Sodium/glycine symporter GlyP.
